Pathway figure: Polyvinylpyrrolidone-Modified Taxifolin Liposomes Promote Liver Repair by Modulating Autophagy to Inhibit Activation of the TLR4/NFKB Signaling Pathway
Paper: Polyvinylpyrrolidone-Modified Taxifolin Liposomes Promote Liver Repair by Modulating Autophagy to Inhibit Activation of the TLR4/NF-κB Signaling Pathway. Qiteng Ding, et al. Front Bioeng Biotechnol. 2022;10:860515. PMC9199375, F8

Caption: The diagram of PVP-TAX-Lips oral administration into the body circulation.
